# GABA-A receptor, alpha1-beta2-gamma2
Organism: Homo sapiens
Complex Portal accession: CPX-2159
Also called: GABA-A receptor alpha1-beta2-gamma2; Gamma-aminobutyric acid (GABA-A) receptor; GABRA1-GABRB2-GABRG2 receptor; GABA-A (a1-b2-g2) receptor
Assembly: Heteropentamer

Ligand-gated chloride channel which acts as the main driver of fast inhibitory neurotransmission in the nervous system. GABA (CHEBI:16865), the major inhibitory neurotransmitter in the vertebrate brain, mediates neuronal inhibition by binding to the GABA/benzodiazepine receptor and opening a chloride ion-selective pore. GABA-A receptors assemble in specific combinations of receptor subunits from a pool of nineteen in a cell-type specific manner, giving rise to receptors with distinct distributions and functions in both physiological and disease states. Their many allosteric sites, which bind compounds with anticonvulsant, anti-anxiety, analgesic, sedative and anaesthetic properties make GABA-A receptors attractive drug targets. The alpha1-beta2-gamma2 conformation is thought to be the most common GABA-A receptor found in the brain. Also found in liver, smooth airways muscle and immune cells. Mediates the sedative, anterograde amnestic and in part anticonvulsant actions of diazepam. Isoform 1 and isoform 2 of GABRB2 show reduced expression in schizophrenic brain. Isoform 3 shows increased expression in schizophrenic and bipolar disorder brains while isoform 4 shows reduced expression.

Properties: Most GABAA receptors contain one type of alpha and beta subunit, and a single gamma polypeptide in a ratio of 2:2:1. GABA-A receptor, alpha1-beta2-gamma2 (a1b2g2) assembly contains 2 x a1, 2 x b2 and 1 x g2 subunits arranged as predominantly b2-a1-b2-a1-g2, counterclockwise around a central chloride ion channel gated by GABA and modulated by a variety of different drugs. The three subunits can co-assemble into various arrangements with implications for drug development targeting specific interfaces. Neurotransmitter binding site is typically at the extracellular interface between two neighboring subunits, where the principal face (+) is made up of three loops (A, B, and C), and the complementary face (-) of three beta-strands and one loop (D, E, F, or G). Binding sites for GABA and benzodiazepine are thought to be at the b2+/a1- and a1+/g2- at the principal and complementary interfaces, respectively. Receptor components comprise an extracellular domain (ECD) rich in beta-sheets, a transmembrane domain (TMD) consisting of four alpha helices, and two intracellular, unstructured loops; a short M1-2 and a longer M3-4 loop, connecting the alpha-helices. The ECDs harbor the sites for the natural agonist GABA and drugs, such as benzodiazepines, while the TMD hosts the binding site for allosteric modulators such as endogenous neurosteroids. The gamma2 subunit carries the benzodiazepine binding site.

Gene Ontology: GABA-A receptor complex (GO:1902711); gamma-aminobutyric acid signaling pathway (GO:0007214); GABA-A receptor activity (GO:0004890); extracellular ligand-gated ion channel activity (GO:0005230); chloride channel activity (GO:0005254); benzodiazepine receptor activity (GO:0008503); neurotransmitter receptor activity (GO:0030594); synaptic transmission, GABAergic (GO:0051932); chloride transmembrane transport (GO:1902476)

Components:
- GABRA1 (Gamma-aminobutyric acid receptor subunit alpha-1, UniProt P14867), 2 copies
- GABRG2 (Gamma-aminobutyric acid receptor subunit gamma-2, UniProt P18507), 1 copy
- GABRB2 (Gamma-aminobutyric acid receptor subunit beta-2, UniProt P47870), 2 copies

Ligands: Gamma-aminobutyric acid (CHEBI:16865); Benzodiazepines (CHEBI:22720); Ethanol (CHEBI:16236)
Disease: Generalized epilepsy with febrile seizures-plus (GEFS+) [MONDO:0018214]: a familial epilepsy syndrome in which family members display a seizure disorder from the GEFS+ spectrum which ranges from simple febrile seizures to the more severe phenotype of myoclonic-astatic epilepsy or Dravet syndrome.; Childhood absence epilepsy (CAE) [MONDO:0010826]: a familial partial pediatric epilepsy syndrome usually occurring in children between the ages of 4 and 10 years. CAE is characterized by frequent (multiple per day) absence seizures associated with an increased rates of adverse behavioral, psychiatric, language, and cognitive comorbidities.
Rhea reactions: RHEA:29823
PDB structures: 6D6U, 6D6T, 6X3Z, 6X3S, 8DD3, 8SI9, 6X3V, 6X40, 6X3U, 6X3W, 8DD2, 8SGO, 6X3T, 6X3X, 9CRS
EMDB maps: EMD-7817, EMD-7816, EMD-22031, EMD-22037, EMD-27333, EMD-40503, EMD-22034, EMD-22038, EMD-22033, EMD-22035, EMD-27332, EMD-40462, EMD-22032, EMD-22036, EMD-47132, EMD-45878
ChEMBL targets: CHEMBL2095172
Evidence: physical interaction evidence used in manual assertion (ECO:0000353); intact:EBI-20720076
References: PMID 18790874, PMID 37607940, PMID 32879488, PMID 35933426, PMID 34417930, PMID 37892178, PMID 39843743